Relations of Homo sapiens ERBB2 in PathBank, through Pathway Commons
The pairs below are inferred automatically from reactions and complexes. Any citations are for those, not for the pair itself.

ERBB2 catalyses a step that follows the step catalysed by INPP5D; INPP5E; PI4KA; SYNJ1.
ERBB2 catalyses a step that precedes the step catalysed by PIP5K1A; SYNJ1.